ERS-mediated suppression of ERA expression
Activation of PERK/eIF2α/ATF4 signaling inhibits ERα expression in breast cancer. Yuanli Wu, et al. Neoplasia. 2025 Jul;65(NA). PMC12023901, F8

Proposed mechanism of ERS-mediated suppression of ERα expression. ERS activates the PERK/eIF2α/ATF4 signaling pathway, leading to ATF4 binding at the ESR1 promoter and repression of its transcriptional activity, thereby suppressing ESR1 expression

Candidate Homo sapiens genes, from OCR of the figure and alias matching: XBP1, ATF4, ATF6
